MNXR179900: R_Intracellular_trans_Dec_2_enoyl_CoA_transport_between_cytosol_and_peroxisome

Reaction: (2E)-decenoyl-CoA [side 1] = (2E)-decenoyl-CoA [side 2]
Mass and charge balanced. Transport between compartments.
Compounds:
- (2E)-decenoyl-CoA (MNXM1104631; chebi:61406), C31H48N7O17P3S, charge -4, SMILES CCCCCCC/C=C/C(=O)SCCNC(=O)CCNC(=O)[C@H](O)C(C)(C)COP(=O)([O-])OP(=O)([O-])OC[C@H]1O[C@@H](N2C=NC3=C2N=CN=C3N)[C@H](O)[C@@H]1OP(=O)([O-])[O-]

The same reaction in each source database:
- ModelSEED rxn31582 (R_Intracellular_trans_Dec_2_enoyl_CoA_transport_between_cytosol_and_peroxisome; R_Intracellular_trans_Dec_2_enoyl_CoA_transport; R_cxTrasport_C05275): (2E)-Decenoyl-CoA [inside] = (2E)-Decenoyl-CoA [outside]
- ModelSEED rxn31956 (R_Intracellular_trans_Dec_2_enoyl_CoA_transport; TR_met259_c_m): (2E)-Decenoyl-CoA [inside] = (2E)-Decenoyl-CoA [outside]
- ModelSEED rxn31958 (R_Intracellular_trans_Dec_2_enoyl_CoA_transport; TR_met259_c_p): (2E)-Decenoyl-CoA [inside] = (2E)-Decenoyl-CoA [outside]
